# putative multiple sugar transport system substrate-binding protein
KEGG ortholog K10546
Symbol: chvE

## Pathways
* ABC transporters (map02010)

## Functional classification
* KEGG Orthology (KO) > Brite Hierarchies > Protein families: signaling and cellular processes > Transporters
* Transporters > ABC transporters, prokaryotic type > Saccharide, polyol, and lipid transporters > Multiple sugar transporter

## Cross-references
* COG: COG1879 COG4213
* TC: 3.A.1.2.5 3.A.1.2.22

## References
* Alvarez-Martinez MT et al. The Brucella suis homologue of the Agrobacterium tumefaciens chromosomal virulence operon chvE is essential for sugar utilization but not for survival in macrophages. J Bacteriol 183:5343-51 (2001) doi:10.1128/JB.183.18.5343-5351.2001
* Cornish A et al. Binding-protein-dependent sugar transport by Agrobacterium radiobacter and A. tumefaciens grown in continuous culture. J Gen Microbiol 135:3001-13 (1989) PMID:2614377
* He F et al. Molecular basis of ChvE function in sugar binding, sugar utilization, and virulence in Agrobacterium tumefaciens. J Bacteriol 191:5802-13 (2009) doi:10.1128/JB.00451-09
